MNXR168754: reaction in the MetaNetX namespace

Reaction: 2 malonyl-CoA + 9-decenoyl-CoA + 2 H(+) = 2 CO2 + 4-hydroxy-6-(non-8-en-1-yl)-pyran-2-one + 3 CoA
Mass and charge balanced.
Compounds:
- malonyl-CoA (MNXM1106093; chebi:57384), C24H33N7O19P3S, charge -5, SMILES CC(C)(COP(=O)([O-])OP(=O)([O-])OC[C@H]1O[C@@H](N2C=NC3=C2N=CN=C3N)[C@H](O)[C@@H]1OP(=O)([O-])[O-])[C@@H](O)C(=O)NCCC(=O)NCCSC(=O)CC(=O)[O-]
- 9-decenoyl-CoA (MNXM145752; chebi:84214), C31H48N7O17P3S, charge -4, SMILES C=CCCCCCCCC(=O)SCCNC(=O)CCNC(=O)[C@H](O)C(C)(C)COP(=O)([O-])OP(=O)([O-])OC[C@H]1O[C@@H](N2C=NC3=C2N=CN=C3N)[C@H](O)[C@@H]1OP(=O)([O-])[O-]
- H(+) (MNXM1; mnx:PROTON), H, charge 1, SMILES [H+]
- CO2 (MNXM13; chebi:16526), CO2, charge 0, SMILES O=C=O
- 4-hydroxy-6-(non-8-en-1-yl)-pyran-2-one (MNXM146966; chebi:85479), C14H20O3, charge 0, SMILES C=CCCCCCCCC1=CC(O)=CC(=O)O1
- CoA (MNXM727276; chebi:57287), C21H32N7O16P3S, charge -4, SMILES CC(C)(COP(=O)([O-])OP(=O)([O-])OC[C@H]1O[C@@H](N2C=NC3=C2N=CN=C3N)[C@H](O)[C@@H]1OP(=O)([O-])[O-])[C@@H](O)C(=O)NCCC(=O)NCCS

The same reaction in each source database:
- Rhea 45868: 9-decenoyl-CoA + 2 malonyl-CoA + 2 H(+) = 4-hydroxy-6-(non-8-en-1-yl)-pyran-2-one + 2 CO2 + 3 CoA
